Phenacetin
Rattus norvegicus, Comparative Toxicogenomics Database, MeSH D010615

Phenacetin results in increased expression of mRNA:
- Ahsp, Akap10, Alas2, Ceacam4, Emb, Fcgr2b, Flg, Gpnmb, Hba-a1, Hbe2, Hmox1, Lbp, Lgals3, Mt1a, Npy, Plscr1, Psmd6, Rhd, Ripk3, S100a8, S100a9, Slc39a14, Slc40a1, Spink1, Trib3, Vcam1 (PMID 17082564)
- 1700009N14Rikl, Akr1b15, Chchd6, Creg1, Ctsb, Ctsd, Fabp4, Fabp5, Ftl1, Gcgr, Gfra1, Lgmn, Orc1, Ptpmt1, Serpina3n, Spmip7 (PMID 17698508)
- Lamc2 (PMID 23142791)

Phenacetin results in decreased expression of mRNA:
- Cd7, Cd8a, Gzmk, Klre1, RT1-Bb, Tnfrsf17 (PMID 17698508)
- Cyp2c22, Frem2, G0s2, Nck2, Zbtb44 (PMID 17082564)
- Igf1 (PMID 23142791)

Phenacetin results in increased expression of protein:
- Hmox1 (PMID 17698508)

Interactions in context:
- AADAC protein results in increased hydrolysis of Phenacetin (PMID 22207054)
- CYP1A protein results in increased metabolism of Phenacetin (PMID 15066225)
- CYP1A1 protein affects the metabolism of Phenacetin (PMID 15231049, 15879494)
- CYP1A2 protein affects the metabolism of Phenacetin (PMID 15231049, 15801540, 15879494)
- CYP1A2 protein results in decreased ethylation of Phenacetin (PMID 11911841, 12064368)
- CYP1A2 protein results in increased metabolism of Phenacetin (PMID 12222751, 17651725, 28438436)
- [CYP1A2 protein results in increased metabolism of Phenacetin] which results in increased chemical synthesis of Acetaminophen (PMID 28438436)
- Enoxacin inhibits the reaction [CYP1A2 protein results in increased metabolism of Phenacetin] (PMID 8905919)
- Norfloxacin inhibits the reaction [CYP1A2 protein results in increased metabolism of Phenacetin] (PMID 8905919)
- CYP2A2 protein affects the metabolism of Phenacetin (PMID 15879494)
- CYP2C11 protein affects the metabolism of Phenacetin (PMID 15879494)
- CYP2C13 protein affects the metabolism of Phenacetin (PMID 15879494)
- CYP2C6 protein affects the metabolism of Phenacetin (PMID 15231049, 15879494)
- CYP2C6 protein results in decreased ethylation of Phenacetin (PMID 11911841)
- CYP2D1 protein affects the metabolism of Phenacetin (PMID 15879494)
- CYP2D26 protein affects the metabolism of Phenacetin (PMID 15879494)
- CYP2E1 protein affects the metabolism of Phenacetin (PMID 15879494)
- CYP3A2 protein affects the metabolism of Phenacetin (PMID 15879494)
- CYP3A23-3A1 protein affects the metabolism of Phenacetin (PMID 15879494)
- UGT1A1 gene mutant form results in increased susceptibility to Phenacetin (PMID 6776978)

Effects on cell and tissue processes:
- Phenacetin results in increased detection of oxidative stress, in Liver (PMID 24486436)
- [diosmetin affects xenobiotic metabolic process] which results in decreased metabolism of Phenacetin, in Microsomes, Liver (PMID 34843882)
- [hydroxygenkwanin affects xenobiotic metabolic process] which results in decreased metabolism of Phenacetin, in Microsomes, Liver (PMID 34843882)
- [mHA11 affects xenobiotic metabolic process] which results in decreased metabolism of Phenacetin, in Microsomes, Liver (PMID 31145889)
- [[mHA11 affects xenobiotic metabolic process] which results in decreased metabolism of Phenacetin] which results in decreased abundance of Acetaminophen, in Microsomes, Liver (PMID 31145889)
